Organism: Homo sapiens
Source: KEGG-PC, pathway

Members (14):
1. ALDH3A1, AOX1, CYP1A2, CYP2A13, CYP2B6, CYP2D6, CYP2E1, CYP3A43, FMO2, Q0D2I8, Q53YE7, Q5DT02, Q6IRT1, Q7Z348

Category: Drug metabolism - cytochrome P450